Nalcn: innate immunity interactions
Curated in InnateDB. Organism: Mus musculus.

Zfp322a interacts with Nalcn (physical association; Nalcn dna). chromatin immunoprecipitation array, embryonic stem cell line, PMID 24550733